quinate degradation I

11 reactions in ModelSEED biochemistry, ordered through shared intermediates.

1. quinate dehydrogenase (quinone) (rxn16901): Quinate + Quinones <=> 5-Dehydroquinate + Reduced-Quinones. EC 1.1.5.8
2. 3-Dehydroquinate hydro-lyase (rxn02213): 5-Dehydroquinate <=> H2O + 3-Dehydroshikimate. EC 4.2.1.10; dG'0 -1.3 +/- 0.5 kcal/mol (openTECR)
3. 3-dehydroshikimate hydro-lyase (rxn01188): 3-Dehydroshikimate => H2O + Protocatechuate. EC 4.2.1.118
4. quinate dehydrogenase (quinone) (rxn35592): Quinate + Vitamin K1 <=> 5-Dehydroquinate + Phytonadiol. EC 1.1.5.8
5. quinate dehydrogenase (quinone) (rxn35593): Quinate + p-Benzosemiquinone <=> H+ + Quinol + 5-Dehydroquinate. EC 1.1.5.8
6. quinate dehydrogenase (quinone) (rxn35594): Quinate + 2-Demethylmenaquinone 8 <=> 5-Dehydroquinate + 2-Demethylmenaquinol 8. EC 1.1.5.8
7. quinate dehydrogenase (quinone) (rxn35595): Quinate + Demethylphylloquinone <=> 5-Dehydroquinate + 3-phytyl-1,4-naphtoquinol. EC 1.1.5.8
8. quinate dehydrogenase (quinone) (rxn35596): Quinate + Ubiquinone-8 => 5-Dehydroquinate + Ubiquinol-8. EC 1.1.5.8
9. quinate dehydrogenase (quinone) (rxn35597): Quinate + Ubiquinone-9 => 5-Dehydroquinate + ubiquinol(9). EC 1.1.5.8
10. quinate dehydrogenase (quinone) (rxn35598): Quinate + Ubidecarenone => 5-Dehydroquinate + ubiquinol(10). EC 1.1.5.8
11. unnamed reaction (rxn42956): Quinate + Quinones <=> (nothing). EC 1.1.5.8

Classes: Quinate Degradation; Aromatic Compound Degradation; Degradation/Utilization/Assimilation

Contained in: superpathway of aromatic compound degradation via 3-oxoadipate; superpathway of aromatic compound degradation via 2-hydroxypentadienoate